Kinetic measurements of one enzymatic reaction
Homo sapiens: alcohol dehydrogenase (EC 1.1.1.1), ADH1B (P00325). Source: The specificity of alcohol dehydrogenase with cis-retinoids. Activity with 11-cis-retinol and localization in retina (PMID 15096205).
  forward direction; recombinant; pH 7.5, 25 °C; Km(11-cis-Retinol) 3.5e-05 ± 7e-06 M, kcat 0.01417 ± 0.0006667 s^-1, concentration(11-cis-Retinol) 3.5e-06 to 3.5e-05 M, concentration(NAD+) 0.0024 M, kcat/Km(11-cis-Retinol) 400 ± 83.33 M^-1 s^-1
  forward direction; recombinant; pH 7.5, 25 °C; kcat/Km(11-cis-Retinol) 8833 ± 916.7 M^-1 s^-1, concentration(11-cis-Retinol) 1.8e-06 to 0.00018 M, kcat 0.1583 ± 0.01667 s^-1, concentration(NAD+) 0.0024 M, Km(11-cis-Retinol) 1.8e-05 ± 4e-06 M
  reverse direction; recombinant; pH 7.5, 25 °C; concentration(NADH) 0.001 M, kcat/Km(11-cis-Retinal) 350 ± 66.67 M^-1 s^-1, Km(11-cis-Retinal) 1.5e-05 ± 3e-06 M, concentration(11-cis-Retinal) 1.5e-06 to 0.00015 M, kcat 0.005167 ± 0.0003333 s^-1
  reverse direction; recombinant; pH 7.5, 25 °C; kcat 0.05667 ± 0.001667 s^-1, kcat/Km(11-cis-Retinal) 3583 ± 916.7 M^-1 s^-1, concentration(NADH) 0.001 M, concentration(11-cis-Retinal) 1.6e-06 to 0.00016 M, Km(11-cis-Retinal) 1.6e-05 ± 4e-06 M
Homo sapiens: alcohol dehydrogenase (EC 1.1.1.1), ADH4 (P08319). Source: The specificity of alcohol dehydrogenase with cis-retinoids. Activity with 11-cis-retinol and localization in retina (PMID 15096205).
  forward direction; recombinant; pH 7.5, 25 °C; concentration(NAD+) 0.0024 M, kcat 3.167 ± 0.3333 s^-1, Km(11-cis-Retinol) 2.8e-05 ± 5e-06 M, concentration(11-cis-Retinol) 2.8e-06 to 0.00028 M, kcat/Km(11-cis-Retinol) 1.132e+05 ± 2.333e+04 M^-1 s^-1
  reverse direction; recombinant; pH 7.5, 25 °C; kcat 0.3 ± 0.03333 s^-1, kcat/Km(11-cis-Retinal) 1.433e+04 ± 2583 M^-1 s^-1, concentration(11-cis-Retinal) 2.1e-06 to 0.00021 M, Km(11-cis-Retinal) 2.1e-05 ± 3e-06 M, concentration(NADH) 0.001 M
  forward direction
  reverse direction
Mus musculus: alcohol dehydrogenase (EC 1.1.1.1), Adh1 (P00329). Source: The specificity of alcohol dehydrogenase with cis-retinoids. Activity with 11-cis-retinol and localization in retina (PMID 15096205).
  forward direction; recombinant; pH 7.5, 25 °C; kcat 0.4167 ± 0.03333 s^-1, kcat/Km(11-cis-Retinol) 1.225e+04 ± 3417 M^-1 s^-1, concentration(NAD+) 0.0003 M, concentration(11-cis-Retinol) 3.4e-06 to 0.00034 M, Km(11-cis-Retinol) 3.4e-05 ± 9e-06 M
  reverse direction; recombinant; pH 7.5, 25 °C; concentration(11-cis-Retinal) 2.6e-06 to 0.00026 M, Km(11-cis-Retinal) 2.6e-05 ± 7e-06 M, kcat 0.1233 ± 0.008333 s^-1, kcat/Km(11-cis-Retinal) 4750 ± 1333 M^-1 s^-1, concentration(NADH) 0.001 M
Mus musculus: alcohol dehydrogenase (EC 1.1.1.1), Adh4 (Q9QYY9). Source: The specificity of alcohol dehydrogenase with cis-retinoids. Activity with 11-cis-retinol and localization in retina (PMID 15096205).
  forward direction; recombinant; pH 7.5, 25 °C; kcat/Km(11-cis-Retinol) 1.623e+05 ± 4.25e+04 M^-1 s^-1, kcat 3.75 ± 0.08333 s^-1, concentration(NAD+) 0.0024 M, Km(11-cis-Retinol) 2.3e-05 ± 6e-06 M, concentration(11-cis-Retinol) 2.3e-06 to 0.00023 M
  reverse direction; recombinant; pH 7.5, 25 °C; concentration(11-cis-Retinal) 2.8e-06 to 0.00028 M, kcat 0.5667 ± 0.01667 s^-1, Km(11-cis-Retinal) 2.8e-05 ± 3e-06 M, kcat/Km(11-cis-Retinal) 2.025e+04 ± 2250 M^-1 s^-1, concentration(NAD+) 0.00077 M

Reaction: NAD+ + 11-cis-Retinol <-> NADH + H+ + 11-cis-Retinal (SABIO-RK)